aerobic respiration III (alternative oxidase pathway)

Organisms with evidence: Arabidopsis thaliana col, Nicotiana tabacum, Oryza sativa, Trypanosoma brucei, Typhonium venosum
Source: MetaCyc

Reactions in order:
1. 5 H+ + NADH + a ubiquinone <=> 4 H+ [out] + NAD+ + an ubiquinol (EC 7.1.1.2; NADH-DEHYDROG-A-RXN)
   enzyme: proton-translocating NADH-quinone oxidoreductase [Synechococcus elongatus], encoded by cupS (Q8VPV6) + cupA (Q8VPV7) + ndhF3 (Q8VPV9) + ndhD3 (Q31LE7)
2. 2 ubiquinol [out] + oxygen => 2 ubiquinone [out] + 2 H2O (EC 1.10.3.11; RXN-6883)
   enzyme: ubiquinol oxidase [Pseudomonas putida], encoded by cioB (Q88E18) + cioA (Q88E17); located in inner membrane (sensu Gram-negative Bacteria)
   enzyme: ubiquinol:oxygen oxidoreductase [Arabidopsis thaliana], encoded by AOX1a (At3g22370); activated by pyruvate (allosteric)
   enzyme: ubiquinol:oxygen oxidoreductase [Typhonium venosum], encoded by AOX1 (P22185)
3. a ubiquinone [out] + succinate => an ubiquinol [out] + fumarate (EC 1.3.5.1; SUCCINATE-DEHYDROGENASE-UBIQUINONE-RXN)
   enzyme: succinate dehydrogenase [Arabidopsis thaliana], encoded by SDH1 (At5g66760) + SDH2 (At5g40650) + SDH3-1 (At5g09600) + SDH4 (At2g46505) + SDH5 (At1g47420) + SDH6 (At1g08480) + SDH7-2 (At3g47833) + SDH8 (At2g46390); activated by an ubiquinol, ATP; inhibited by thenoyl trifluoro acetone, oxaloacetate
   enzyme: succinate:quinone oxidoreductase [Escherichia coli], encoded by sdhD (b0722) + sdhC (b0721) + sdhB (b0724) + sdhA (b0723); cofactors: a [2Fe-2S] iron-sulfur cluster, a [3Fe-4S] iron-sulfur cluster, a [4Fe-4S] iron-sulfur cluster, protoheme; inhibited by malonate (competitive), carboxin, a 2-alkyl-dinitrophenol derivative (competitive), menaquinone-1 (competitive), pentachlorophenol (competitive); located in inner membrane (sensu Gram-negative Bacteria)
   enzyme: succinate dehydrogenase (ubiquinone) [Saccharomyces cerevisiae], encoded by SDH4 (YDR178W) + SDH3 (YKL141W) + SDH1 (YKL148C) + SDH2 (YLL041C)
   enzyme: succinate dehydrogenase, gene not recorded (protein succinate dehydrogenase subunit); inhibited by oxaloacetate (competitive), methylsuccinate (competitive), malonate (competitive), hydrogencarbonate (competitive), chlorosuccinate (competitive), glycolate (competitive), maleate (competitive), formate (competitive), acetoacetate (competitive), glyoxylate (competitive)
   enzyme: succinate-ubiquinone reductase [Homo sapiens], encoded by SDHB (P21912) + SDHA (P31040) + SDHD (O14521) + SDHC (Q99643)

Genes (25): cupS, cupA, ndhF3, ndhD3, cioB, cioA, AOX1a, AOX1, SDH1, SDH2, SDH3-1, SDH4, SDH5, SDH6, SDH7-2, SDH8, sdhD, sdhC, sdhB, sdhA, SDH3, SDHB, SDHA, SDHD, SDHC

Identifier: PWY-4302
Synonyms: alternative oxidase pathway
Pathway class: Aerobic Respiration; Electron Transfer Chains
Expected taxonomic range: Euglenozoa; Fungi; Viridiplantae
Key reactions: ubiquinol:oxygen oxidoreductase
References: PMID 12215444, 7581322, 11405094, 17379736, 9426242, 1438286, 9349280, 12228600, 15012279, 10981696

Summary:
General Background

Like fermentation, respiration is a process by which electrons are passed from an electron donor to a terminal electron acceptor. However, in respiration the electrons do not pass directly from the donor to the acceptor. Instead, they pass a number of membrane-bound electron carriers that function as a transport chain, passing the electrons from one to another in steps that follow the electrochemical gradients between the electron donor and the acceptor.

Each oxidized member of the electron transfer chain (which can be a flavoprotein, an electron-transfer-related quinone, a cytochrome, or other type of electron carrier) can be reduced by the reduced form of the preceding member, and the electrons flow through the chain all the way to the terminal acceptor, which could be oxygen in the case of aerobic respiration, or another type of molecule in anaerobic respiration.

Known terminal acceptors include organic compounds (fumarate, dimethyl sulfoxide, or trimethylamine N-oxide), or inorganic compounds (nitrate, nitrite, nitrous oxide, chlorate, perchlorate, oxidized manganese ions, ferric iron, gold, selenate, arsenate, sulfate and elemental sulfur).

During the process of electron transfer, a proton gradient is formed across the membrane due to three potential processes:

1. The use of some of the energy associated with the electron transfer for active pumping of protons out of the cell.

2. Exporting protons out of the cell during electron-to-hydrogen transfers.

3. Scalar reactions that consume protons inside the cell, or produce them outside the cell, without actually moving a proton from one compartment to another.

Upon passage of protons back into the cytoplasm, they drive multisubunit ATP synthase enzymes that generate ATP.

About This Pathway

The alternative terminal oxidase pathway is found in the mitochondrial respiratory chain of plants (also known as the electron transport chain, or ETC), as well as some fungi and protists [PMID 9349280, 9426242, 12228600, 10981696, 11405094], but is absent from animal mitochondria. Unlike the cytochrome respiratory pathway (see aerobic respiration I (cytochrome c)), the alternative pathway is not coupled to synthesis of ATP and is not inhibited by cyanide. It is however inhibited by substituted hydroxamic acids such as salicylhydroxamic acid (SHAM) and n-propyl-gallate.

Alternative oxidase (AOX) activity was first described as oxygen consumption in the presence of cyanide from the study of lily pollen and was later found in high levels in the thermogenic inflorescences of the unusual group of plants belonging to the family Araceae. In this family AOX allows rapid, uncoupled respiration, leading to a characteristic heating of the inflorescence [Meeuse75]. This process, also known as thermogenesis, uses the heat produced during flowering to volatize a compound that attracts pollinating insects. In other, more typical plant species, AOX activity has been proposed to be involved in response to oxidative stress [Moller01]. There, AOX would be used to minimize the formation of reactive oxygen species by preventing the overreduction of the ETC.

The pathway has drawn special interest as a target for anti-parasite therapeutics since it was shown to play a key role in the respiration of the trypanosome, better known as the causative agent of African sleeping sickness [PMID 7581322]. The alternative pathway branches from the cytochrome pathway in the inner mitochondrial membrane at the ubiquinone pool and passes electrons to a single terminal oxidase, the alternative oxidase. This protein reduces molecular oxygen to water in a single four-electron transfer step. The electron transport through the alternative oxidase from ubiquinone to water does not contribute to the transmembrane potential and wastes two of the three coupling sites that are part of the cytochrome pathway. Some energy production is nevertheless achieved through the phosphorylating potential of NADH dehydrogenase (NADH-ubiquinone oxidoreductase) [PMID 15012279].
